iEC1364_W: Glycine, serine and threonine metabolism
Organism: Escherichia coli W
1 reaction and 1 gene.
The model file names no subsystems; reactions are grouped by the subsystem or pathway that their identifiers have in BiGG, VMH, KEGG or MetaCyc, so a group may be only a fragment of its pathway.

1. Betaine-aldehyde dehydrogenase, EC 1.2.1.8
   Betaine aldehyde + H2O + Nicotinamide adenine dinucleotide -> Glycine betaine + 2 H+ + Nicotinamide adenine dinucleotide - reduced  (cytosol)
   Genes: betB
   Rhea 15305, 15306; KEGG R02565; MetaNetX MNXR96237